Pathway figure: ROS/PI3K/Akt and Wnt/Beta-catenin signalings activate HIF-1Alpha-induced metabolic reprogramming to impart 5-fluorouracil resistance in colorectal cancer
Paper: ROS/PI3K/Akt and Wnt/β-catenin signalings activate HIF-1α-induced metabolic reprogramming to impart 5-fluorouracil resistance in colorectal cancer. Shuohui Dong, et al. J Exp Clin Cancer Res. 2022;41:15. PMC8742403, F9
Text mining of the figure suggests these Homo sapiens genes: CTNNB1, HK2, ENO1, PDK1, LDHA

Caption: Schematic illustration of HIF-1α-induced glucose metabolic reprogramming imparts 5-FU resistance in CRC. The cumulative mitochondrial damage in CRC is the primary driver of glucose metabolic reprogramming, which is a shift from OXPHOS to glycolysis and PPP. The 5-FU resistance phenotype in CRC is derived from energy metabolism reprogramming, which arises from HIF-1α upregulation in non-classical ways, by ROS and the Wnt/β-catenin signaling pathway, independently from external oxygen concentrations
